Transport, Outer Membrane Porin in Salmonella pan-reactome (part 1 of 2)
Subsystem of iYS1720, a genome-scale metabolic model of Salmonella pan-reactome. It holds 272 reactions and 12 genes.

1. LalaDgluMdap (tripeptide) transport via diffusion (extracellular to periplasm) (3PEPTtex)
   L-alanine-D-glutamate-meso-2,6-diaminoheptanedioate [extracellular space] ⇌ L-alanine-D-glutamate-meso-2,6-diaminoheptanedioate [periplasm]
   Genes: PhoE or OmpF or OmpN or OmpC

2. 3UMP transport via diffusion (extracellular to periplasm) (3UMPtex)
   3 UMP [extracellular space] ⇌ 3 UMP [periplasm]
   Genes: PhoE or OmpF or OmpN or OmpC

3. 4-hydroxyphenylacetaldehyde transport via diffusion (extracellular to periplasm) (4HOXPACDtex)
   4-Hydroxyphenylacetaldehyde [extracellular space] ⇌ 4-Hydroxyphenylacetaldehyde [periplasm]
   Genes: PhoE or OmpF or OmpN or OmpC

4. LalaDgluMdapDala (pentapeptide) transport via diffusion (extracellular to periplasm) (4PEPTtex)
   L-alanine-D-glutamate-meso-2,6-diaminoheptanedioate-D-alanine [extracellular space] ⇌ L-alanine-D-glutamate-meso-2,6-diaminoheptanedioate-D-alanine [periplasm]
   Genes: PhoE or OmpF or OmpN or OmpC

5. 5-Dehydro-D-gluconate transport via diffusion (extracellular to periplasm) (5DGLCNtex)
   5-Dehydro-D-gluconate [extracellular space] ⇌ 5-Dehydro-D-gluconate [periplasm]
   Genes: PhoE or OmpN or OmpF or OmpC

6. 4-aminobutyrate transport via diffusion (extracellular to periplasm) (ABUTtex)
   4-Aminobutanoate [extracellular space] ⇌ 4-Aminobutanoate [periplasm]
   Genes: PhoE or OmpF or OmpN or OmpC

7. Acetoacetate transport via diffusion (extracellular to periplasm) (ACACtex)
   Acetoacetate [extracellular space] ⇌ Acetoacetate [periplasm]
   Genes: PhoE or OmpF or OmpN or OmpC

8. Acetaldehyde transport via diffusion (extracellular to periplasm) (ACALDtex)
   Acetaldehyde [extracellular space] ⇌ Acetaldehyde [periplasm]
   Genes: PhoE or OmpF or OmpN or OmpC

9. N-acetyl-D-galactosamine 1-phosphate transport via diffusion (extracellular to periplasm) (ACGAL1Ptex)
   N-Acetyl-D-galactosamine 1-phosphate [extracellular space] ⇌ N-Acetyl-D-galactosamine 1-phosphate [periplasm]
   Genes: PhoE or OmpF or OmpN or OmpC

10. N-acetyl-D-galactosamine transport via diffusion (extracellular to periplasm) (ACGALtex)
   N-Acetyl-D-galactosamine [extracellular space] ⇌ N-Acetyl-D-galactosamine [periplasm]
   Genes: PhoE or OmpF or OmpN or OmpC

11. N-acetyl-D-glucosamine 1-phosphate transport via diffusion (extracellular to periplasm) (ACGAM1Ptex)
   N-Acetyl-D-glucosamine 1-phosphate [extracellular space] ⇌ N-Acetyl-D-glucosamine 1-phosphate [periplasm]
   Genes: PhoE or OmpF or OmpN or OmpC

12. N-Acetyl-D-glucosamine transport via diffusion (extracellular to periplasm) (ACGAtex)
   N-Acetyl-D-glucosamine [extracellular space] ⇌ N-Acetyl-D-glucosamine [periplasm]
   Genes: PhoE or OmpF or OmpN or OmpC

13. N-acetyl-D-mannosamine transport via diffusion (extracellular to periplasm) (ACMANAtex)
   N-Acetyl-D-mannosamine [extracellular space] ⇌ N-Acetyl-D-mannosamine [periplasm]
   Genes: OmpC or PhoE or OmpF or OmpN

14. N-acetylmuramate transport via diffusion (extracellular to periplasm) (ACMUMtex)
   N-Acetylmuramate [extracellular space] → N-Acetylmuramate [periplasm]
   Genes: PhoE or OmpF or OmpN or OmpC

15. O-Acetyl-L-serine transport via diffusion (extracellular to periplasm) (ACSERtex)
   O-Acetyl-L-serine [extracellular space] ⇌ O-Acetyl-L-serine [periplasm]
   Genes: PhoE or OmpF or OmpN or OmpC

16. Acetate transport via diffusion (extracellular to periplasm) (ACtex)
   Acetate [extracellular space] ⇌ Acetate [periplasm]
   Genes: PhoE or OmpF or OmpN or OmpC

17. Adenine transport via diffusion (extracellular to periplasm) (ADEtex)
   Adenine [extracellular space] ⇌ Adenine [periplasm]
   Genes: PhoE or OmpF or OmpN or OmpC

18. L-aspartate transport via diffusion (extracellular to periplasm) (ASPtex)
   L-Aspartate [extracellular space] ⇌ L-Aspartate [periplasm]
   Genes: PhoE or OmpF or OmpN or OmpC

19. Beta-alanine transport via diffusion (extracellular to periplasm) (BALAtex)
   Beta-Alanine [extracellular space] ⇌ Beta-Alanine [periplasm]
   Genes: PhoE or OmpF or OmpN or OmpC

20. Butanesulfonate transport via diffusion (extracellular to periplasm) (BUTSO3tex)
   Butanesulfonate [extracellular space] ⇌ Butanesulfonate [periplasm]
   Genes: PhoE or OmpF or OmpN or OmpC

21. Butyrate transport via diffusion (extracellular to periplasm) (BUTtex)
   Butyrate (n-C4:0) [extracellular space] ⇌ Butyrate (n-C4:0) [periplasm]
   Genes: PhoE or OmpF or OmpN or OmpC

22. Calcium (Ca+2) transport via diffusion (extracellular to periplasm) (CA2tex), EC 3.6.3.8
   Calcium [extracellular space] ⇌ Calcium [periplasm]
   Genes: PhoE or OmpF or OmpN or OmpC

23. Cadmium (Cd+2) transport via diffusion (extracellular to periplasm) (CD2tex)
   Cadmium [extracellular space] ⇌ Cadmium [periplasm]
   Genes: PhoE or OmpF or OmpN or OmpC

24. L-Cysteinylglycine transport via diffusion (extracellular to periplasm) (CGLYtex)
   Cys Gly [extracellular space] ⇌ Cys Gly [periplasm]
   Genes: PhoE or OmpF or OmpN or OmpC

25. Choline transport via diffusion (extracellular to periplasm) (CHLtex)
   Choline [extracellular space] ⇌ Choline [periplasm]
   Genes: PhoE or OmpF or OmpN or OmpC

26. Citrate transport via diffusion (extracellular to periplasm) (CITtex)
   Citrate [extracellular space] ⇌ Citrate [periplasm]
   Genes: PhoE or OmpF or OmpN or OmpC

27. Citrate transport via diffusion extracellular to periplasm (ICITtex)
   Isocitrate [extracellular space] ⇌ Isocitrate [periplasm]
   Genes: PhoE or OmpF or OmpN or OmpC

28. Cisaconitat transport via diffusion extracellular to periplasm (ACONCtex)
   Cis-Aconitate [extracellular space] ⇌ Cis-Aconitate [periplasm]
   Genes: PhoE or OmpF or OmpN or OmpC

29. Chloride (Cl-1) transport via diffusion (extracellular to periplasm) (CLtex)
   Chloride [extracellular space] ⇌ Chloride [periplasm]
   Genes: PhoE or OmpF or OmpN or OmpC

30. CMP transport via diffusion (extracellular to periplasm) (CMPtex)
   CMP [extracellular space] ⇌ CMP [periplasm]
   Genes: PhoE or OmpF or OmpN or OmpC

31. CO2 transport via diffusion (extracellular to periplasm) (CO2tex)
   CO2 [extracellular space] ⇌ CO2 [periplasm]
   Genes: PhoE or OmpF or OmpN or OmpC

32. Cobalt (Co+2) transport via diffusion (extracellular to periplasm) (COBALT2tex)
   Co2+ [extracellular space] ⇌ Co2+ [periplasm]
   Genes: PhoE or OmpF or OmpN or OmpC

33. L-carnitine transport via diffusion (extracellular to periplasm) (CRNtex)
   L-Carnitine [extracellular space] ⇌ L-Carnitine [periplasm]
   Genes: PhoE or OmpF or OmpN or OmpC

34. Cytosine transport via diffusion (extracellular to periplasm) (CSNtex)
   Cytosine [extracellular space] ⇌ Cytosine [periplasm]
   Genes: PhoE or OmpF or OmpN or OmpC

35. 2-dehydro-3-deoxy-D-gluconate transport via diffusion (extracellular to periplasm) (DDGLCNtex)
   2-Dehydro-3-deoxy-D-gluconate [extracellular space] ⇌ 2-Dehydro-3-deoxy-D-gluconate [periplasm]
   Genes: PhoE or OmpF or OmpN or OmpC

36. DGMP transport via diffusion (extracellular to periplasm) (DGMPtex)
   DGMP [extracellular space] ⇌ DGMP [periplasm]
   Genes: PhoE or OmpF or OmpN or OmpC

37. Deoxyguanosine transport via diffusion (extracellular to periplasm) (DGSNtex)
   Deoxyguanosine [extracellular space] ⇌ Deoxyguanosine [periplasm]
   Genes: PhoE or OmpF or OmpN or OmpC

38. Dihydroxyacetone transport via diffusion (extracellular to periplasm) (DHAtex)
   Dihydroxyacetone [extracellular space] ⇌ Dihydroxyacetone [periplasm]
   Genes: PhoE or OmpF or OmpN or OmpC

39. DIMP transport via diffusion (extracellular to periplasm) (DIMPtex)
   DIMP C10H12N4O7P [extracellular space] ⇌ DIMP C10H12N4O7P [periplasm]
   Genes: PhoE or OmpF or OmpN or OmpC

40. Deoxyinosine transport via diffusion (extracellular to periplasm) (DINStex)
   Deoxyinosine [extracellular space] ⇌ Deoxyinosine [periplasm]
   Genes: Tsx

41. Dimethyl sulfoxide transport via diffusion (extracellular to periplasm) (DMSOtex)
   Dimethyl sulfoxide [extracellular space] ⇌ Dimethyl sulfoxide [periplasm]
   Genes: PhoE or OmpF or OmpN or OmpC

42. Dimethyl sulfide transport via diffusion (extracellular to periplasm) (DMStex)
   Dimethyl sulfide [extracellular space] ⇌ Dimethyl sulfide [periplasm]
   Genes: PhoE or OmpF or OmpN or OmpC

43. Dopamine transport via diffusion (extracellular to periplasm) (DOPAtex)
   Dopamine [extracellular space] ⇌ Dopamine [periplasm]
   Genes: PhoE or OmpF or OmpN or OmpC

44. Ethanolamine transport via diffusion (extracellular) (ETHAtex)
   Ethanolamine [extracellular space] ⇌ Ethanolamine [periplasm]
   Genes: PhoE or OmpF or OmpN or OmpC

45. Ethanesulfonate transport via diffusion (extracellular to periplasm) (ETHSO3tex)
   Ethanesulfonate [extracellular space] ⇌ Ethanesulfonate [periplasm]
   Genes: PhoE or OmpF or OmpN or OmpC

46. Ethanol transport via diffusion (extracellular to periplasm) (ETOHtex)
   Ethanol [extracellular space] ⇌ Ethanol [periplasm]
   Genes: PhoE or OmpF or OmpN or OmpC

47. Formaldehyde transport via diffusion (extracellular to periplasm) (FALDtex)
   Formaldehyde [extracellular space] ⇌ Formaldehyde [periplasm]
   Genes: PhoE or OmpF or OmpN or OmpC

48. Iron (II) transport via diffusion (extracellular to periplasm) (FE2tex)
   Fe2+ [extracellular space] → Fe2+ [periplasm]
   Genes: PhoE or OmpF or OmpN or OmpC or C_RS11495 or C_RS11490

49. Iron (III) transport via diffusion (extracellular to periplasm) (FE3tex)
   Iron (Fe3+) [extracellular space] → Iron (Fe3+) [periplasm]
   Genes: PhoE or OmpF or OmpN or OmpC or C_RS11495 or C_RS11490

50. Glycero-3-phosphoethanolamine transport via diffusion (extracellular to periplasm) (G3PEtex)
   Sn-Glycero-3-phosphoethanolamine [extracellular space] ⇌ Sn-Glycero-3-phosphoethanolamine [periplasm]
   Genes: PhoE or OmpF or OmpN or OmpC

51. Glycerophoglycerol transport via diffusion (extracellular to periplasm) (G3PGtex)
   Glycerophosphoglycerol [extracellular space] ⇌ Glycerophosphoglycerol [periplasm]
   Genes: PhoE or OmpF or OmpN or OmpC

52. Glycero-3-phospho-1-inositol transport via diffusion (extracellular to periplasm) (G3PItex)
   Sn-Glycero-3-phospho-1-inositol [extracellular space] ⇌ Sn-Glycero-3-phospho-1-inositol [periplasm]
   Genes: PhoE or OmpF or OmpN or OmpC

53. Glycerophosphserine transport via diffusion (extracellular to periplasm) (G3PStex)
   Glycerophosphoserine [extracellular space] ⇌ Glycerophosphoserine [periplasm]
   Genes: PhoE or OmpF or OmpN or OmpC

54. Glucose 6-phosphate transport via diffusion (extracellular to periplasm) (G6Ptex)
   D-Glucose 6-phosphate [extracellular space] ⇌ D-Glucose 6-phosphate [periplasm]
   Genes: PhoE or OmpF or OmpN or OmpC

55. D-galactose 1-phosphate transport via diffusion (extracellular to periplasm) (GAL1Ptex)
   Alpha-D-Galactose 1-phosphate [extracellular space] ⇌ Alpha-D-Galactose 1-phosphate [periplasm]
   Genes: PhoE or OmpF or OmpN or OmpC

56. Beta D-galactose transport via diffusion (extracellular to periplasm) (GALBDtex)
   Beta D-Galactose [extracellular space] ⇌ Beta D-Galactose [periplasm]
   Genes: PhoE or OmpF or OmpN or OmpC

57. L-galactonate transport via diffusion (extracellular to periplasm) (GALCTNLtex)
   L-Galactonate [extracellular space] ⇌ L-Galactonate [periplasm]
   Genes: OmpC or OmpN or OmpF or PhoE

58. D-galactonate transport via diffusion (extracellular to periplasm) (GALCTNtex)
   D-Galactonate [extracellular space] ⇌ D-Galactonate [periplasm]
   Genes: PhoE or OmpF or OmpN or OmpC

59. D-galactarte transport via diffusion (extracellular to periplasm) (GALCTtex)
   D-Galactarate [extracellular space] ⇌ D-Galactarate [periplasm]
   Genes: PhoE or OmpF or OmpN or OmpC

60. Galactitol transport via diffusion (extracellular to periplasm) (GALTtex)
   Galactitol [extracellular space] ⇌ Galactitol [periplasm]
   Genes: PhoE or OmpF or OmpN or OmpC

61. D-galacturonate transport via diffusion (extracellular to periplasm) (GALURtex)
   D-Galacturonate [extracellular space] ⇌ D-Galacturonate [periplasm]
   Genes: PhoE or OmpF or OmpN or OmpC

62. D-galactose transport via diffusion (extracellular to periplasm) (GALtex)
   D-Galactose [extracellular space] ⇌ D-Galactose [periplasm]
   Genes: PhoE or OmpF or OmpN or OmpC

63. D-glucosamine 6-phosphate transport via diffusion (extracellular to periplasm) (GAMAN6Ptex)
   D-Glucosamine 6-phosphate [extracellular space] ⇌ D-Glucosamine 6-phosphate [periplasm]
   Genes: PhoE or OmpF or OmpN or OmpC

64. D-glucosamine transport via diffusion (extracellular to periplasm) (GAMtex)
   D-Glucosamine [extracellular space] ⇌ D-Glucosamine [periplasm]
   Genes: PhoE or OmpF or OmpN or OmpC

65. Gamma-butyrobetaine transport via diffusion (extracellular to periplasm) (GBBTNtex)
   Gamma-butyrobetaine [extracellular space] ⇌ Gamma-butyrobetaine [periplasm]
   Genes: PhoE or OmpF or OmpN or OmpC

66. GDP transport via diffusion (extracellular to periplasm) (GDPtex)
   GDP [extracellular space] ⇌ GDP [periplasm]
   Genes: PhoE or OmpN or OmpC or OmpF

67. D-gluconate transport via diffusion (extracellular to periplasm) (GLCNtex)
   D-Gluconate [extracellular space] ⇌ D-Gluconate [periplasm]
   Genes: PhoE or OmpF or OmpN or OmpC

68. D-glucarate transport via diffusion (extracellular to periplasm) (GLCRtex)
   D-Glucarate [extracellular space] ⇌ D-Glucarate [periplasm]
   Genes: PhoE or OmpF or OmpN or OmpC

69. D-glucuronate 1-phosphate transport via diffusion (extracellular to periplasm) (GLCUR1Ptex)
   D-Glucuronate 1-phosphate [extracellular space] ⇌ D-Glucuronate 1-phosphate [periplasm]
   Genes: PhoE or OmpF or OmpN or OmpC

70. D-glucuronat transport via diffusion (extracellular to periplasm) (GLCURtex)
   D-Glucuronate [extracellular space] ⇌ D-Glucuronate [periplasm]
   Genes: PhoE or OmpF or OmpN or OmpC

71. Glucose transport via diffusion (extracellular to periplasm) (GLCtex_copy1)
   D-Glucose [extracellular space] ⇌ D-Glucose [periplasm]
   Genes: PhoE or OmpF or OmpN or OmpC

72. L-glutamine transport via diffusion (extracellular to periplasm) (GLNtex)
   L-Glutamine [extracellular space] ⇌ L-Glutamine [periplasm]
   Genes: OmpF or OmpN or OmpC or PhoE

73. L-glutamate transport via diffusion (extracellular to periplasm) (GLUtex)
   L-Glutamate [extracellular space] ⇌ L-Glutamate [periplasm]
   Genes: PhoE or OmpF or OmpN or OmpC

74. Glyceraldehyde transport via diffusion (extracellular to periplasm) (GLYALDtex)
   D-Glyceraldehyde [extracellular space] ⇌ D-Glyceraldehyde [periplasm]
   Genes: PhoE or OmpF or OmpN or OmpC

75. Glycine betaine transport via diffusion (extracellular to periplasm) (GLYBtex_copy1)
   Glycine betaine [extracellular space] ⇌ Glycine betaine [periplasm]
   Genes: PhoE or OmpF or OmpN or OmpC

76. Glycine betaine transport via diffusion (extracellular to periplasm) (GLYBtex_copy2)
   Glycine betaine [extracellular space] ⇌ Glycine betaine [periplasm]
   Genes: (PhoE or OmpF or OmpN or OmpC) or KPN_00282 or KPN_02636 or KPN_02430 or KPN_00956 or KPN_01445

77. Glycerol-2-phosphate transport via diffusion (extracellular to periplasm) (GLYC2Ptex)
   Glycerol 2-phosphate [extracellular space] ⇌ Glycerol 2-phosphate [periplasm]
   Genes: PhoE or OmpF or OmpN or OmpC

78. Glycerol-3-phosphate transport via diffusion (extracellular to periplasm) (GLYC3Ptex)
   Glycerol 3-phosphate [extracellular space] ⇌ Glycerol 3-phosphate [periplasm]
   Genes: PhoE or OmpF or OmpN or OmpC

79. D-glycerate transport via diffusion (extracellular to periplasm) (GLYCAtex)
   (R)-Glycerate [extracellular space] ⇌ (R)-Glycerate [periplasm]
   Genes: PhoE or OmpF or OmpN or OmpC

80. Glycolate transport via diffusion (extracellular to periplasm) (GLYCLTtex)
   Glycolate [extracellular space] ⇌ Glycolate [periplasm]
   Genes: PhoE or OmpF or OmpN or OmpC

81. Glycerol transport via diffusion (extracellular to periplasm) (GLYCtex)
   Glycerol [extracellular space] ⇌ Glycerol [periplasm]
   Genes: PhoE or OmpF or OmpN or OmpC

82. Glycine transport via diffusion (extracellular to periplasm) (GLYtex)
   Glycine [extracellular space] ⇌ Glycine [periplasm]
   Genes: PhoE or OmpF or OmpN or OmpC

83. GMP transport via diffusion (extracellular to periplasm) (GMPtex)
   GMP [extracellular space] ⇌ GMP [periplasm]
   Genes: PhoE or OmpF or OmpN or OmpC

84. Guanosine transport via diffusion (extracellular to periplasm) (GSNtex)
   Guanosine [extracellular space] ⇌ Guanosine [periplasm]
   Genes: PhoE or OmpF or OmpN or OmpC

85. Glutathione (ox) transport via diffusion (extracellular to periplasm) (GTHOXtex)
   Oxidized glutathione [extracellular space] ⇌ Oxidized glutathione [periplasm]
   Genes: PhoE or OmpF or OmpN or OmpC

86. Glutathione transport via diffusion (extracellular to periplasm) (GTHRDtex)
   Reduced glutathione [extracellular space] ⇌ Reduced glutathione [periplasm]
   Genes: PhoE or OmpF or OmpN or OmpC

87. GTP transport via diffusion (extracellular to periplasm) (GTPtex)
   GTP [extracellular space] ⇌ GTP [periplasm]
   Genes: PhoE or OmpF or OmpN or OmpC

88. Hydrogen peroxide transport via diffusion (external) (H2O2tex)
   Hydrogen peroxide [extracellular space] ⇌ Hydrogen peroxide [periplasm]
   Genes: PhoE or OmpF or OmpN or OmpC

89. H2s transport via diffusion (extracellular to periplasm) (H2Stex)
   Hydrogen sulfide [extracellular space] ⇌ Hydrogen sulfide [periplasm]
   Genes: PhoE or OmpF or OmpN or OmpC

90. Hydrogen transport via diffusion (extracellular to periplasm) (H2tex)
   Hydrogen [extracellular space] ⇌ Hydrogen [periplasm]
   Genes: PhoE or OmpF or OmpN or OmpC

91. 3-hydroxycinnamic acid transport via diffusion (extracellular to periplasm) (HCINNMtex)
   3-hydroxycinnamic acid [extracellular space] ⇌ 3-hydroxycinnamic acid [periplasm]
   Genes: PhoE or OmpF or OmpN or OmpC

92. Mercury (Hg+2) transport via diffusion (extracellular to periplasm) (HG2tex)
   Mercury charged 2 [extracellular space] ⇌ Mercury charged 2 [periplasm]
   Genes: PhoE or OmpF or OmpN or OmpC

93. L-histidine transport via diffusion (extracellular to periplasm) (HIStex)
   L-Histidine [extracellular space] ⇌ L-Histidine [periplasm]
   Genes: PhoE or OmpF or OmpN or OmpC

94. L-homoserine transport via diffusion (extracellular to periplasm) (HOMtex)
   L-Homoserine [extracellular space] ⇌ L-Homoserine [periplasm]
   Genes: PhoE or OmpF or OmpN or OmpC

95. 3-(3-hydroxyphenyl)propionate transport via diffusion (extracellular to periplasm) (HPPPNtex)
   3-(3-hydroxy-phenyl)propionate [extracellular space] ⇌ 3-(3-hydroxy-phenyl)propionate [periplasm]
   Genes: PhoE or OmpF or OmpN or OmpC

96. Hexanoate transport via diffusion (extracellular to periplasm) (HXAtex)
   Hexanoate (n-C6:0) [extracellular space] ⇌ Hexanoate (n-C6:0) [periplasm]
   Genes: PhoE or OmpF or OmpN or OmpC

97. Hypoxanthine transport via diffusion (extracellular to periplasm) (HYXNtex)
   Hypoxanthine [extracellular space] ⇌ Hypoxanthine [periplasm]
   Genes: PhoE or OmpF or OmpN or OmpC

98. Proton transport via diffusion (extracellular to periplasm) (Htex)
   H+ [extracellular space] ⇌ H+ [periplasm]
   Genes: OmpF or OmpN or OmpC or PhoE

99. L-idonate transport via diffusion (extracellular to periplasm) (IDONtex)
   L-Idonate [extracellular space] ⇌ L-Idonate [periplasm]
   Genes: PhoE or OmpF or OmpN or OmpC

100. L-isoleucine transport via diffusion (extracellular to periplasm) (ILEtex)
   L-Isoleucine [extracellular space] ⇌ L-Isoleucine [periplasm]
   Genes: PhoE or OmpF or OmpN or OmpC

101. IMP transport via diffusion (extracellular to periplasm) (IMPtex)
   IMP [extracellular space] ⇌ IMP [periplasm]
   Genes: PhoE or OmpF or OmpN or OmpC

102. Indole transport via diffusion (extracellular to periplasm) (INDOLEtex)
   Indole [extracellular space] ⇌ Indole [periplasm]
   Genes: PhoE or OmpF or OmpN or OmpC

103. Inositol transport via diffusion (extracellular to periplasm) (INSTtex)
   Myo-Inositol [extracellular space] ⇌ Myo-Inositol [periplasm]
   Genes: PhoE or OmpF or OmpN or OmpC

104. Isethionate transport via diffusion (extracellular to periplasm) (ISETACtex)
   Isethionic acid [extracellular space] ⇌ Isethionic acid [periplasm]
   Genes: PhoE or OmpF or OmpN or OmpC

105. Potassium transport via diffusion (extracellular to periplasm) (Ktex)
   Potassium [extracellular space] ⇌ Potassium [periplasm]
   Genes: PhoE or OmpF or OmpN or OmpC

106. Lactose transport via diffusion (extracellular to periplasm) (LCTStex)
   Lactose [extracellular space] ⇌ Lactose [periplasm]
   Genes: PhoE or OmpF or OmpN or OmpC

107. L-leucine transport via diffusion (extracellular to periplasm) (LEUtex)
   L-Leucine [extracellular space] ⇌ L-Leucine [periplasm]
   Genes: PhoE or OmpF or OmpN or OmpC

108. L-lysine transport via diffusion (extracellular to periplasm) (LYStex)
   L-Lysine [extracellular space] ⇌ L-Lysine [periplasm]
   Genes: PhoE or OmpF or OmpN or OmpC

109. L-Lyxose transport via diffusion (extracellular to periplasm) (LYXtex)
   L-Lyxose [extracellular space] ⇌ L-Lyxose [periplasm]
   Genes: PhoE or OmpF or OmpN or OmpC

110. L-lactate transport via diffusion (extracellular to periplasm) (L_LACtex)
   L-Lactate [extracellular space] ⇌ L-Lactate [periplasm]
   Genes: PhoE or OmpF or OmpN or OmpC

111. D-Malate transport via diffusion (extracellular to periplasm) (MALDtex)
   D-Malate [extracellular space] ⇌ D-Malate [periplasm]
   Genes: OmpN or OmpF or OmpC or PhoE

112. Malate transport via diffusion (extracellular to periplasm) (MALtex)
   L-Malate [extracellular space] ⇌ L-Malate [periplasm]
   Genes: PhoE or OmpF or OmpN or OmpC

113. Mannose 6-phosphate transport via diffusion (extracellular to periplasm) (MAN6Ptex)
   D-Mannose 6-phosphate [extracellular space] ⇌ D-Mannose 6-phosphate [periplasm]
   Genes: PhoE or OmpF or OmpN or OmpC

114. 2-O-alpha-mannosyl-D-glycerate transport via diffusion (extracellular to periplasm) (MANGLYCtex)
   2(alpha-D-Mannosyl)-D-glycerate [extracellular space] ⇌ 2(alpha-D-Mannosyl)-D-glycerate [periplasm]
   Genes: PhoE or OmpF or OmpN or OmpC

115. D-mannose transport via diffusion (extracellular to periplasm) (MANtex)
   D-Mannose [extracellular space] ⇌ D-Mannose [periplasm]
   Genes: PhoE or OmpF or OmpN or OmpC

116. Melibiose transport via diffusion (extracellular to periplasm) (MELIBtex)
   Melibiose [extracellular space] ⇌ Melibiose [periplasm]
   Genes: PhoE or OmpF or OmpN or OmpC

117. D-methionine transport via diffusion (extracellular to periplasm) (METDtex)
   D-Methionine [extracellular space] ⇌ D-Methionine [periplasm]
   Genes: OmpN or OmpC or PhoE or OmpF

118. L-methionine S-oxide diffusion (extracellular) (METSOX1tex)
   L-Methionine Sulfoxide [extracellular space] ⇌ L-Methionine Sulfoxide [periplasm]
   Genes: PhoE or OmpF or OmpN or OmpC

119. L-methionine R-oxide diffusion (extracellular) (METSOX2tex)
   L-methionine-R-sulfoxide [extracellular space] ⇌ L-methionine-R-sulfoxide [periplasm]
   Genes: PhoE or OmpF or OmpN or OmpC

120. L-methionine transport via diffusion (extracellular to periplasm) (METtex)
   L-Methionine [extracellular space] ⇌ L-Methionine [periplasm]
   Genes: PhoE or OmpF or OmpN or OmpC

121. Magnesium (Mg+2) transport via diffusion (extracellular to periplasm) (MG2tex)
   Magnesium [extracellular space] ⇌ Magnesium [periplasm]
   Genes: PhoE or OmpF or OmpN or OmpC

122. S-methyl-L-methionine transport via diffusion (extracellular to periplasm) (MMETtex)
   S-Methyl-L-methionine [extracellular space] ⇌ S-Methyl-L-methionine [periplasm]
   Genes: PhoE or OmpF or OmpN or OmpC

123. Mannitol transport via diffusion (extracellular to periplasm) (MNLtex)
   D-Mannitol [extracellular space] ⇌ D-Mannitol [periplasm]
   Genes: PhoE or OmpF or OmpN or OmpC

124. Manganese (Mn+2) transport via diffusion (extracellular to periplasm) (MNtex)
   Manganese [extracellular space] ⇌ Manganese [periplasm]
   Genes: PhoE or OmpF or OmpN or OmpC

125. Molybdate transport via diffusion (extracellular to periplasm) (MOBDtex)
   Molybdate [extracellular space] ⇌ Molybdate [periplasm]
   Genes: PhoE or OmpF or OmpN or OmpC

126. Methanesulfonate transport via diffusion (extracellular to periplasm) (MSO3tex)
   Methanesulfonate [extracellular space] ⇌ Methanesulfonate [periplasm]
   Genes: PhoE or OmpF or OmpN or OmpC

127. Nitrious oxide transport via diffusion (extracellular to periplasm) (N2Otex)
   Nitrous oxide [extracellular space] ⇌ Nitrous oxide [periplasm]
   Genes: PhoE or OmpF or OmpN or OmpC

128. Nicotinic acid transport via diffusion (extracellular to periplasm) (NACtex)
   Nicotinate [extracellular space] ⇌ Nicotinate [periplasm]
   Genes: PhoE or OmpF or OmpN or OmpC

129. Sodium transport via diffusion (extracellular to periplasm) (NAtex)
   Sodium [extracellular space] ⇌ Sodium [periplasm]
   Genes: PhoE or OmpF or OmpN or OmpC

130. Ammonia transport via diffusion (extracellular to periplasm) (NH4tex)
   Ammonium [extracellular space] ⇌ Ammonium [periplasm]
   Genes: PhoE or OmpF or OmpN or OmpC

131. Nickel transport via diffusion (extracellular to periplasm) (NI2tex)
   Nickel [extracellular space] ⇌ Nickel [periplasm]
   Genes: PhoE or OmpF or OmpN or OmpC

132. NMN transport via diffusion (extracellular to periplasm) (NMNtex)
   NMN [extracellular space] ⇌ NMN [periplasm]
   Genes: PhoE or OmpF or OmpN or OmpC

133. Nitrite transport via diffusion (extracellular to periplasm) (NO2tex)
   Nitrite [extracellular space] ⇌ Nitrite [periplasm]
   Genes: PhoE or OmpF or OmpN or OmpC

134. Nitrate transport via diffusion (extracellular to periplasm) (NO3tex)
   Nitrate [extracellular space] ⇌ Nitrate [periplasm]
   Genes: PhoE or OmpF or OmpC or OmpN

135. Nitric oxide transport via diffusion (extracellular to periplasm) (NOtex)
   Nitric oxide [extracellular space] ⇌ Nitric oxide [periplasm]
   Genes: PhoE or OmpF or OmpN or OmpC